RHEA:58876: 4alpha-hydroxymethyl-ergosta-7,24(24(1))-dien-3beta-ol + 2 Fe(II)-[cytochrome b5] + O2 + 2 H(+) = 4alpha-formyl-ergosta-7,24(24(1))-dien-3beta-ol + 2 Fe(III)-[cytochrome b5] + 2 H2O

Left side:
- 4alpha-hydroxymethyl-ergosta-7,24(24(1))-dien-3beta-ol [4α-hydroxymethyl-5α-ergosta-7,24(28)-dien-3β-ol]: CHEBI:142848; formula C29H48O2, charge 0; SMILES C=C(CC[C@@H](C)[C@H]1CC[C@H]2C3=CC[C@H]4[C@H](CO)[C@@H](O)CC[C@]4(C)[C@H]3CC[C@]12C)C(C)C
- O2 [dioxygen]: CHEBI:15379; formula O2, charge 0; SMILES O=O
- 2 x Fe(II)-[cytochrome b5]: GENERIC:10438; reactive part Fe(2+) (CHEBI:29033)
- 2 x H(+) [hydron]: CHEBI:15378; formula H, charge 1; SMILES [H+]
Right side:
- 4alpha-formyl-ergosta-7,24(24(1))-dien-3beta-ol [4α-formyl-ergosta-7,24(28)-dien-3β-ol]: CHEBI:142849; formula C29H46O2, charge 0; SMILES C=C(CC[C@@H](C)[C@H]1CC[C@H]2C3=CC[C@H]4[C@H](C=O)[C@@H](O)CC[C@]4(C)[C@H]3CC[C@]12C)C(C)C
- 2 x Fe(III)-[cytochrome b5]: GENERIC:10439; reactive part Fe(3+) (CHEBI:29034)
- 2 x H2O [water]: CHEBI:15377; formula H2O, charge 0; SMILES O
Reaction SMILES (left to right): [H][C@@]12CC[C@]([H])([C@H](C)CCC(=C)C(C)C)[C@@]1(C)CC[C@@]1([H])/C2=C\C[C@@]2([H])[C@H](CO)[C@@H](O)CC[C@]12C.[Fe+2].[Fe+2].O=O.[H+].[H+]>>[H][C@@]12CC[C@]([H])([C@H](C)CCC(=C)C(C)C)[C@@]1(C)CC[C@@]1([H])/C2=C\C[C@@]2([H])[C@H](C=O)[C@@H](O)CC[C@]12C.[Fe+3].[Fe+3].[H]O[H].[H]O[H]
Status: approved, chemically balanced.
Cross-references: MetaCyc RXN-11931
Comment: RHEA:58876 part of RHEA:58868

Literature: PMID:11707264, PMID:8505296, PMID:14653780, PMID:9240456
